# SHH
Organism: Homo sapiens
Protein name: Sonic hedgehog protein

Ligands in cell-cell communication lists:
1. BOC (Brother of CDO): listed by HPMR (via LIANA); most lists have ligand and receptor the other way round